Organisms with evidence: Methylorubrum extorquens AM1, Methanothermobacter thermautotrophicus, Methanosarcina barkeri
Source: MetaCyc
The source copy stores no step order; order and directions below are inferred from shared metabolites.

Steps:
1. H+ + 5-formyl-tetrahydromethanopterin <=> 5,10-methenyltetrahydromethanopterin + H2O (EC 3.5.4.27)
   enzyme: methenyltetrahydropterin cyclohydrolase [Methylobacterium extorquens], encoded by mch (MexAM1_META1p1763); activated by Na+
   enzyme: methenyl-H4SPT cyclohydrolase, gene not recorded (protein Mch)
   enzyme: methenyl-H4MPT cyclohydrolase, gene not recorded (protein Mch); activated by Mg2+; inhibited by 10-formyl-tetrahydromethanopterin, Mn2+
   enzyme: methenyl-H4MPT cyclohydrolase [Methanothermobacter thermautotrophicus], encoded by mch; located in cytosol
   follows step 5
2. 5,10-methenyltetrahydromethanopterin + H2 <=> 5,10-methylene-tetrahydromethanopterin + H+ (EC 1.12.98.2)
   enzyme: H2-forming methylene-H4MPT dehydrogenase [Methanothermobacter thermautotrophicus], encoded by hmd (MTH_1142)
3. 5,10-methylene-tetrahydromethanopterin + a reduced factor 420 <=> N5-methyltetrahydromethanopterin + an oxidized factor 420 (EC 1.5.98.2)
   enzyme: F420-dependent methylene-H4MPT reductase [Methanothermobacter thermautotrophicus], encoded by mer (MTH_1752)
4. coenzyme M + N5-methyltetrahydromethanopterin + 2 Na+ => methyl-CoM + tetrahydromethanopterin + 2 Na+ [out] (EC 2.1.1.86)
   enzyme: methyl-H4MPT:coenzyme M methyltransferase, gene not recorded (protein MtrH subunit + MtrG subunit + MtrF subunit + MtrE subunit + MtrD subunit + MtrC subunit + MtrB subunit + MtrA subunit); cofactors: an iron-sulfur cluster, Coα-[α-(5-hydroxybenzimidazolyl)]-cobamide; inhibited by oxygen
   enzyme: methyl-H4MPT:coenzyme M methyltransferase [Methanothermobacter thermautotrophicus], encoded by mtrA
   enzyme: methyl-H4MPT:coenzyme M methyltransferase [Methanothermobacter thermautotrophicus], encoded by mtrB, mtrC, mtrD, mtrE, mtrF, mtrG, mtrH; located in plasma membrane
5. tetrahydromethanopterin + a formylmethanofuran + H+ <=> 5-formyl-tetrahydromethanopterin + a methanofuran (EC 2.3.1.101)
   enzyme: formylmethanofuran:H4SPT formyltransferase, gene not recorded
   enzyme: formylmethanofuran:H4MPT formyltransferase, gene not recorded (protein Ftr)
   enzyme: formylmethanofuran:H4MPT formyltransferase [Methanothermobacter thermautotrophicus], encoded by ftr
6. 2 oxidized ferredoxin [iron-sulfur] cluster + a formylmethanofuran + H2O <=> 2 reduced ferredoxin [iron-sulfur] cluster + a methanofuran + CO2 + H+ (EC 1.2.7.12)
   enzyme: formylmethanofuran dehydrogenase, gene not recorded (protein FwdA protein + FwdB protein + FwdC protein + FwdD protein); cofactors: bis(guanylyl tungstenpterin) cofactor
   enzyme: formylmethanofuran dehydrogenase [Methanothermobacter thermautotrophicus], encoded by fmdC (MTH_918); cofactors: bis(guanylyl molybdopterin) cofactor; inhibited by hydrogen cyanide
   enzyme: formylmethanofuran dehydrogenase, gene not recorded (protein FmdA + FmdB + FmdC + FmdD + FmdE + FmdF); cofactors: bis(guanylyl molybdopterin) cofactor, a [4Fe-4S] iron-sulfur cluster; inhibited by hydrogen cyanide
   enzyme: formylmethanofuran dehydrogenase [Methanosarcina barkeri], encoded by fmdF, fmdE, fmdD, fmdC, fmdB, fmdA
   enzyme: formylmethanofuran dehydrogenase [Methanothermobacter thermautotrophicus], encoded by fmdB, fwdD, fwdC, fwdB, fwdA

Genes (22): mch, hmd, mer, mtrA, mtrB, mtrC, mtrD, mtrE, mtrF, mtrG, mtrH, ftr, fmdC, fmdF, fmdE, fmdD, fmdB, fmdA, fwdD, fwdC, fwdB, fwdA

Pathway name: methanogenesis from H2 and CO2

Identifier: METHANOGENESIS-PWY
Pathway class: Methanogenesis
Part of: superpathway of methanogenesis
Linked pathways: a methanofuran -> methanofuran biosynthesis; methyl-CoM -> methyl-coenzyme M reduction to methane; coenzyme B -> coenzyme B biosynthesis; coenzyme M -> coenzyme M biosynthesis I; a factor 420 -> factor 420 biosynthesis II (mycobacteria)
Expected taxonomic range: Euryarchaeota
